Curated chemical-gene interactions, Comparative Toxicogenomics Database (part 1 of 3)
Organism: Mus musculus

The compound results in increased expression of mRNA:
- Akr1b7, Angptl6, Aqp9, Atf3, Atf4, Atf5, Atp2a3, Avil, Cars1, Casp4, Cd274, Cdkn1a, Cdkn2a, Cdkn2b, Chac1, Chd2, Clec4e, Col4a1, Cox6a2, Cpeb1, Csprs, Ctsg, Ddit3, Ddit4, Dnmt3l, Dusp1, Eif4ebp1, Gadd45a, Gclm, Gdf15, Glrp1, Gpt2, Gstm1, Gstm6, H1f2, H2ac6, H2bc21, H3c4, H3c6, Herpud1, Hmox1, Hp, Htatip2, Ifnb1, Jdp2, Lcn2, Mef2b, Mmp23, Mt2, Ndrg1, Neurl1a, Nfe2l1, Nfkb1, Nfkbib, Nqo1, Nupr1, Pcdha1, Pcdha11, Pfn2, Plin2, Plk2, Plpp3, Ppp1r15a, Ptgir, Ptpn14, Relb, Saa3, Sars1, Sfxn4, Slc1a4, Slc2a6, Slc30a1, Slc39a4, Slc3a2, Slc40a1, Slc6a9, Slc7a11, Sned1, Soat2, Sox4, Spic, Sqstm1, Srxn1, Stx11, Tnfaip2, Traf1, Trib3, Vegfa, Vwf (PMID 21542829)
- Acot2, App, Ca6, Cmpk2, Cxcl10, Ddx60, Ifi44, Ifih1, Ifit1, Ifit3, Ifit3b, Ifna, Ifna2, Ifnar1, Ifng, Ifnl3, Il1b, Insl3, Irf3, Irf7, Isg15, Nono, Ntrk1, Oas3, Oasl1, Oasl2, Rabl6, Rtp4, Smarca4, Sting1, Tgtp1, Tnf, Trp53, Usp18, Wt1, Zbtb10 (PMID 39894194)
- Abcb1a, Abcc2, Abcc3, Aldoa, Cyp1a1, Cyp1a2, Cyp2b10, Cyp2e1, Cyp3a11, CYP3A4, Ddx39a, Gsr, Icam1, Ipo4, Krt18, Krt8, Lss, Map3k6, Mrps18b, Osmr, Pgk1, Pla2g12a, Psme3, Rplp2, Slc39a6, Tfrc, Timm10b, Txnrd1, Ubc, Ugt1a1, Ugt1a9, Ugt2a3 (PMID 31052254)
- Agtrap, Aicda, Axl, Bach1, Cebpb, Cflar, Cish, Cxcr4, Dll1, E2f2, Fas, Gas1, Hbp1, Hes2, Il6, Lpin1, Mdm2, Mir181b-1, Mir325, Mir34a, Mir449a, Mir451b, Mir5112, Mir6384, Mr1, Nos2, Rsad2, S1pr1, Socs1, Src, Stat1, Trp53inp1 (PMID 30742662)
- Asb2, Btla, Ddr1, Ephx1, Ets2, Gpnmb, Irf4, Mt1, Pitpnm2, Trat1 (PMID 27256343)
- Adcy5, Akt1, Bcl2l1, Dlgap1, Gnai2, Gnb4, Hap1, Prkca, Slc32a1 (PMID 33019509)
- Bmal1, Cry2, Nfil3, Rora (PMID 30307084)
- Myog, Tnnt1 (PMID 30074247)
- Aqp3 (PMID 34577578)
- Krt17 (PMID 31518892)
- Slc6a4 (PMID 34262461)
- Xbp1 (PMID 32033040)

The compound results in decreased expression of mRNA:
- C1qa, Ccl2, Ccl6, Ccl7, Ccl9, Ccnd1, Ccne1, Ccne2, Cdc25a, Cdc6, Chst10, Cx3cr1, Cxcl14, Cyrib, Cytip, Dok2, Eif5a, Fos, Gpr183, Id1, Igfbp4, Il1b, Kctd12, Ly86, Mat2a, Mef2c, Nfam1, Polr1g, Pomgnt2, Rab3il1, Rin2, Slc25a22, Slc39a10, Slc5a6, St6galnac4, Tle1, Tlr13, Usp2, Zfp472 (PMID 21542829)
- Abcb11, Abcb4, Asah1, Atp8b1, Avpr1a, B2m, Ca3, Cdc14b, Cryl1, Cxcl12, Dnajb11, Emc9, Fabp1, Fads1, Fasn, Igfals, Ipo8, L2hgdh, Lgr5, Lpl, Maob, Mbl2, Mcm10, Ppara, Rdx, Rhbg, Scd1, Srebf1, Tagln (PMID 31052254)
- Adcy9, Camk2b, Casp6, Casp8, Creb1, Drd2, Eif2ak3, Ern1, Gnal, Map3k5, Parp4, Pld1, Ppp3r1, Prkcb, Shank1, Slc18a1, Slc1a2, Slc38a1 (PMID 33019509)
- Ar, Cited2, Clu, Cyp11a1, F3, Irgm1, Kdm1a, Pnpt1, Rnaseh2b, Sox9, Srd5a1, Star, Tbx2, Tfrc, Tgfb1, Trex1, Trim24, Ttc39aos1 (PMID 39894194)
- Chrna2, E2f5, Il6ra, Inpp5d, Mafb, Mir146, Mir3962, Mir5129, Mir6351, Mir666, Mir696, Nfatc2, Ptprj (PMID 30742662)
- Clock, Noct, Per1 (PMID 30307084)
- Wt1 (PMID 34871667)

The compound results in decreased methylation of gene:
- Camta1, Cask, Epas1, Fhl1, Gdf1, Grip1, Gse1, Ncor2, Prdm16, Zfhx3 (PMID 33407853)
- Dnmt3a, Galnt2, Gpc6, Ptpn3, Rnf112, Rtn1, Spock1, Tmem267 (PMID 32579259)

The compound results in decreased expression of protein:
- Ccnd1, Ccnd3, Cdk2, Cdk4, Cdk6, Wt1 (PMID 34871667)
- Il18, Il1b, Nlrp3 (PMID 34269108)
- Id1, Mki67 (PMID 24910342)

The compound results in increased expression of protein:
- Hmox1, Krt16, Krt17 (PMID 31518892)
- Aqp3 (PMID 34577578)
- Cat (PMID 30217539)
- Gpt (PMID 31052254)
- Il10 (PMID 32345916)

The compound results in increased methylation of gene:
- Dscaml1, Lrmda, Tenm2 (PMID 32579259)
- Mfsd12, Tmem151b, Tnxb (PMID 33407853)

The compound affects the expression of mRNA:
- Mapk7, Rara, Srebf1, Tardbp (PMID 39894194)
- Htr1a (PMID 30324842)

The compound results in decreased activity of protein:
- Cat (PMID 34774840)
- Gsr (PMID 18929579)
- Scn8a (PMID 30219789)

The compound analog results in increased expression of protein:
- Gip, Serpine1, Ucp1 (PMID 30382123)

The compound analog results in increased expression of mRNA:
- Fgf21, Tfap2a (PMID 30382123)

The compound results in decreased activity of:
- Cyp2b10 (PMID 8043019)

The compound analog results in increased expression of protein alternative form:
- Gcg (PMID 30382123)

The compound results in increased secretion of protein:
- Il2 (PMID 11809870)

The compound analog results in increased activity of protein:
- Pparg (PMID 30033591)

The compound analog results in increased expression of mRNA alternative form:
- Pparg (PMID 30382123)

The compound binds to protein:
- Pparg (PMID 19285060)

The compound analog results in decreased expression of protein:
- Retn (PMID 30382123)

The compound results in increased activity of protein:
- Trpv1 (PMID 30074247)

Interactions in context:
- the compound inhibits the reaction [Ethanol results in increased expression of ACACA mRNA] (PMID 28935932)
- the compound inhibits the reaction [Ethanol results in increased expression of ACACA protein] (PMID 28935932)
- the compound inhibits the reaction [Ethanol results in decreased expression of ACADM mRNA] (PMID 28935932)
- the compound analog inhibits the reaction [Dietary Fats results in decreased expression of ADIPOQ protein] (PMID 30382123)
- the compound inhibits the reaction [Ethanol results in decreased expression of ADIPOR1 mRNA] (PMID 28935932)
- [lipopolysaccharide, E coli O55-B5 co-treated with the compound] results in decreased expression of AICDA mRNA (PMID 30742662)
- the compound analog promotes the reaction [Bleomycin results in increased expression of ANGPTL3 protein] (PMID 30825431)
- the compound inhibits the reaction [APP alternative form results in increased expression of IL6 mRNA] (PMID 21350020)
- [lipopolysaccharide, E coli O55-B5 co-treated with the compound] results in increased expression of AQP9 mRNA (PMID 30742662)
- the compound analog inhibits the reaction [Bleomycin results in decreased expression of ARG1 protein] (PMID 30825431)
- the compound inhibits the reaction [MOG protein modified form results in increased expression of ATF3 mRNA] (PMID 27256343)
- the compound inhibits the reaction [DMD gene mutant form results in decreased expression of ATG12 mRNA] (PMID 30074247)
- the compound inhibits the reaction [DMD gene mutant form results in decreased expression of ATG4B mRNA] (PMID 30074247)
- [lipopolysaccharide, E coli O55-B5 co-treated with the compound] results in increased expression of BACH1 mRNA (PMID 30742662)
- the compound inhibits the reaction [perfluorooctane sulfonic acid results in increased expression of BAX mRNA] (PMID 36988283)
- the compound inhibits the reaction [perfluorooctane sulfonic acid results in increased expression of BAX protein] (PMID 36988283)
- the compound inhibits the reaction [perfluorooctane sulfonic acid results in decreased expression of BCL2 mRNA] (PMID 36988283)
- the compound inhibits the reaction [perfluorooctane sulfonic acid results in decreased expression of BCL2 protein] (PMID 36988283)
- the compound inhibits the reaction [DMD gene mutant form results in decreased expression of BECN1 mRNA] (PMID 30074247)
- the compound promotes the reaction [MOG protein modified form results in increased expression of BTLA mRNA] (PMID 27256343)
- the compound inhibits the reaction [perfluorooctane sulfonic acid results in increased cleavage of CASP3 protein] (PMID 36988283)
- the compound inhibits the reaction [perfluorooctane sulfonic acid results in increased expression of CASP3 mRNA] (PMID 36988283)
- the compound inhibits the reaction [Haloperidol results in decreased activity of CAT protein] (PMID 30217539)
- the compound analog inhibits the reaction [Bleomycin results in decreased expression of CBX8 mRNA] (PMID 30825431)
- [Plant Extracts results in increased abundance of the compound] which results in increased expression of CCL1 mRNA (PMID 32400224)
- the compound analog inhibits the reaction [Bleomycin results in increased expression of CCL2 mRNA] (PMID 30033591)
- the compound inhibits the reaction [Ethanol results in increased expression of CCL2 mRNA] (PMID 28935932)
- the compound inhibits the reaction [lipopolysaccharide, E coli O55-B5 results in increased expression of CCL2 mRNA] (PMID 19910459)
- [lipopolysaccharide, E coli O55-B5 co-treated with the compound] results in decreased expression of CCL22 mRNA (PMID 30742662)
- [lipopolysaccharide, E coli O55-B5 co-treated with the compound] results in decreased expression of CCND1 mRNA (PMID 30742662)
- [lipopolysaccharide, E coli O55-B5 co-treated with the compound] results in decreased expression of CCNE2 mRNA (PMID 30742662)
- the compound analog inhibits the reaction [Bleomycin results in increased expression of CCR5 mRNA] (PMID 30825431)
- [Plant Extracts results in increased abundance of the compound] which results in increased expression of CD14 mRNA (PMID 32400224)
- the compound analog inhibits the reaction [Bleomycin results in increased expression of CD33 mRNA] (PMID 30825431)
- the compound analog inhibits the reaction [Bleomycin results in decreased expression of CD34 protein] (PMID 30825431)
- the compound promotes the reaction [MOG protein modified form results in increased expression of CD69 mRNA] (PMID 27256343)
- [lipopolysaccharide, E coli O55-B5 co-treated with the compound] results in decreased expression of CDC25A mRNA (PMID 30742662)
- the compound inhibits the reaction [MOG protein modified form results in increased expression of CDK5R1 mRNA] (PMID 27256343)
- [lipopolysaccharide, E coli O55-B5 co-treated with the compound] results in increased expression of CDKN1A mRNA (PMID 30742662)
- [lipopolysaccharide, E coli O55-B5 co-treated with the compound] results in increased expression of CEBPB mRNA (PMID 30742662)
- the compound analog inhibits the reaction [Bleomycin results in decreased expression of CENPE mRNA] (PMID 30825431)
- [Midazolam co-treated with the compound] affects the reaction [CES1C protein affects the susceptibility to Soman] (PMID 33290784)
- [lipopolysaccharide, E coli O55-B5 co-treated with the compound] results in decreased expression of CHRNA2 mRNA (PMID 30742662)
- the compound promotes the reaction [MOG protein modified form results in increased expression of CMPK2 mRNA] (PMID 27256343)
- [1,3-dimethoxy-5-methyl-2-(3-methyl-6-(1-methylethenyl)-2-cyclohexen-1-yl)benzene co-treated with CNR1 protein] affects the susceptibility to the compound (PMID 30550613)
- the compound inhibits the reaction [[3-(2-hydroxy-4-(1,1-dimethylheptyl)phenyl)-4-(3-hydroxypropyl)cyclohexanol co-treated with 3-(2-hydroxy-4-(1,1-dimethylheptyl)phenyl)-4-(3-hydroxypropyl)cyclohexanol deficiency] results in increased expression of CNR1 mRNA] (PMID 29624642)
- CNR1 protein affects the susceptibility to the compound (PMID 30550613)
- the compound inhibits the reaction [[3-(2-hydroxy-4-(1,1-dimethylheptyl)phenyl)-4-(3-hydroxypropyl)cyclohexanol co-treated with 3-(2-hydroxy-4-(1,1-dimethylheptyl)phenyl)-4-(3-hydroxypropyl)cyclohexanol deficiency] results in decreased expression of CNR2 mRNA] (PMID 29624642)
- the compound analog inhibits the reaction [TGFB1 protein results in increased expression of COL1A2 mRNA] (PMID 30033591)
- [lipopolysaccharide, E coli O55-B5 co-treated with the compound] results in decreased expression of CPD mRNA (PMID 30742662)
- the compound inhibits the reaction [Ethanol results in decreased expression of CPT1A mRNA] (PMID 28935932)
- the compound inhibits the reaction [MOG protein modified form results in increased expression of CREM mRNA] (PMID 27256343)
- [the compound co-treated with Sertraline] results in decreased expression of CRH mRNA (PMID 34262461)
- the compound inhibits the reaction [MOG protein modified form results in increased expression of CSRNP1 mRNA] (PMID 27256343)
- the compound analog promotes the reaction [Bleomycin results in increased expression of CX3CL1 protein] (PMID 30825431)
- [Plant Extracts results in increased abundance of the compound] which results in increased expression of CXCL1 mRNA (PMID 32400224)
- the compound inhibits the reaction [Ethanol results in increased expression of CXCL2 mRNA] (PMID 28935932)
- [Plant Extracts results in increased abundance of the compound] which results in increased expression of CXCL2 mRNA (PMID 32400224)
- the compound inhibits the reaction [MOG protein modified form results in increased expression of CXCL9 mRNA] (PMID 27256343)
- the compound inhibits the reaction [MOG protein modified form results in increased expression of CXCR1 mRNA] (PMID 27256343)
- [lipopolysaccharide, E coli O55-B5 co-treated with the compound] results in increased expression of CXCR4 mRNA (PMID 30742662)
- the compound inhibits the reaction [Ethanol results in increased expression of CYBB mRNA] (PMID 28935932)
- the compound inhibits the reaction [perfluorooctane sulfonic acid results in increased expression of CYCS mRNA] (PMID 36988283)
- the compound inhibits the reaction [perfluorooctane sulfonic acid results in increased expression of CYCS protein] (PMID 36988283)
- [Plant Extracts results in increased abundance of the compound] which results in increased expression of CYP1A2 mRNA (PMID 33096940)
- [Plant Extracts results in increased abundance of the compound] which results in increased expression of CYP2B10 mRNA (PMID 33096940)
- [Plant Extracts results in increased abundance of the compound] which results in increased expression of CYP2C29 mRNA (PMID 33096940)
- [Plant Extracts results in increased abundance of the compound] which results in increased expression of CYP2C65 mRNA (PMID 33096940)
- [Plant Extracts results in increased abundance of the compound] which results in increased expression of CYP2C66 mRNA (PMID 33096940)
- CYP3A11 protein results in increased metabolism of the compound (PMID 24667653, 9778318)
- [CYP3A11 protein results in increased metabolism of the compound] which results in increased chemical synthesis of cannabidiol hydroxyquinone (PMID 24667653)
- [Plant Extracts results in increased abundance of the compound] which results in increased expression of CYP3A11 mRNA (PMID 33096940)
- [Plant Extracts results in increased abundance of the compound] which results in increased expression of CYP3A4 mRNA (PMID 33096940)
- [Bilirubin co-treated with Rotenone] promotes the reaction [the compound results in increased expression of DDIT3 mRNA] (PMID 32033040)
- Bilirubin inhibits the reaction [the compound results in increased expression of DDIT3 mRNA] (PMID 32033040)
- Rotenone promotes the reaction [the compound results in increased expression of DDIT3 mRNA] (PMID 32033040)
- [lipopolysaccharide, E coli O55-B5 co-treated with the compound] results in increased expression of DDIT4 mRNA (PMID 30742662)
- the compound inhibits the reaction [MOG protein modified form results in increased expression of DGAT1 mRNA] (PMID 27256343)
- the compound inhibits the reaction [amyloid beta-protein (1-42) results in decreased expression of DLG4 protein] (PMID 33817834)
- the compound inhibits the reaction [lipopolysaccharide, E coli O55-B5 results in increased expression of DLL1 mRNA] (PMID 30742662)
- the compound analog inhibits the reaction [Bleomycin results in decreased expression of DLL4 protein] (PMID 30825431)
- the compound inhibits the reaction [DMD gene mutant form results in decreased expression of ULK1 mRNA] (PMID 30074247)
- the compound inhibits the reaction [DMD gene mutant form results in increased expression of IL6 protein] (PMID 30074247)
- the compound inhibits the reaction [DMD gene mutant form results in increased expression of IL6RA mRNA] (PMID 30074247)
- the compound inhibits the reaction [DMD gene mutant form results in increased expression of NOS2 mRNA] (PMID 30074247)
- the compound inhibits the reaction [DMD gene mutant form results in increased expression of TGFB1 mRNA] (PMID 30074247)
- the compound inhibits the reaction [DMD gene mutant form results in increased expression of TNF mRNA] (PMID 30074247)
- the compound inhibits the reaction [DMD gene mutant form results in increased expression of TNF protein] (PMID 30074247)
- [the compound co-treated with MOG protein modified form] results in increased expression of DUSP6 mRNA (PMID 27256343)
- the compound promotes the reaction [MOG protein modified form results in increased expression of DUSP6 mRNA] (PMID 27256343)
- the compound analog inhibits the reaction [Bleomycin results in increased expression of EMCN mRNA] (PMID 30825431)
- the compound analog promotes the reaction [Bleomycin results in increased expression of ENG protein] (PMID 30825431)
- the compound analog inhibits the reaction [Bleomycin results in decreased expression of ESPL1 mRNA] (PMID 30825431)
- [Plant Extracts results in increased abundance of the compound] which results in increased expression of FAS mRNA (PMID 32400224)
- [Plant Extracts results in increased abundance of the compound] which results in increased expression of FASL mRNA (PMID 32400224)
- the compound inhibits the reaction [Ethanol results in increased expression of FASN mRNA] (PMID 28935932)
- the compound inhibits the reaction [Ethanol results in increased expression of FASN protein] (PMID 28935932)
- the compound inhibits the reaction [MOG protein modified form results in increased expression of FDPS mRNA] (PMID 27256343)
- the compound analog promotes the reaction [Bleomycin results in increased expression of FGF1 protein] (PMID 30825431)
- the compound analog promotes the reaction [Bleomycin results in increased expression of FGF2 protein] (PMID 30825431)
- the compound analog inhibits the reaction [Bleomycin results in decreased expression of FGF21 protein] (PMID 30825431)
- the compound analog inhibits the reaction [Dietary Fats results in increased expression of FGF21 mRNA] (PMID 30382123)
- the compound analog promotes the reaction [Bleomycin results in increased expression of FGF7 protein] (PMID 30825431)
- [lipopolysaccharide, E coli O55-B5 co-treated with the compound] results in decreased expression of FOS mRNA (PMID 30742662)
- [lipopolysaccharide, E coli O55-B5 co-treated with the compound] results in increased expression of GAS1 mRNA (PMID 30742662)
- the compound promotes the reaction [MOG protein modified form results in increased expression of GBP11 mRNA] (PMID 27256343)
- the compound promotes the reaction [MOG protein modified form results in increased expression of GFOD1 mRNA] (PMID 27256343)
- the compound inhibits the reaction [MOG protein modified form results in increased expression of GPR83 mRNA] (PMID 27256343)
- the compound inhibits the reaction [perfluorooctane sulfonic acid results in decreased expression of and results in decreased activity of GPX1 protein] (PMID 36988283)
- the compound analog inhibits the reaction [Bleomycin results in increased expression of HCLS1 mRNA] (PMID 30825431)
- [lipopolysaccharide, E coli O55-B5 co-treated with the compound] results in decreased expression of HES2 mRNA (PMID 30742662)
- the compound analog inhibits the reaction [Bleomycin results in decreased expression of HGF protein] (PMID 30825431)
- Bilirubin inhibits the reaction [the compound results in increased expression of HMOX1 mRNA] (PMID 32033040)
- [lipopolysaccharide, E coli O55-B5 co-treated with the compound] results in increased expression of HMOX1 mRNA (PMID 30742662)
- [Rotenone co-treated with Bilirubin] inhibits the reaction [the compound results in increased expression of HMOX1 mRNA] (PMID 32033040)
- Rotenone promotes the reaction [the compound results in increased expression of HMOX1 mRNA] (PMID 32033040)
- Bilirubin inhibits the reaction [[the compound co-treated with Rotenone] results in increased expression of HSPA5 mRNA] (PMID 32033040)
- [the compound co-treated with Rotenone] results in increased expression of HSPA5 mRNA (PMID 32033040)
- [the compound co-treated with Naltrexone] results in decreased expression of HTR1A mRNA (PMID 29859012)
- [Plant Extracts results in increased abundance of the compound] which results in increased expression of ICAM1 mRNA (PMID 32400224)
- the compound inhibits the reaction [MOG protein modified form results in increased expression of IER3 mRNA] (PMID 27256343)
- the compound analog inhibits the reaction [Bleomycin results in increased expression of IFITM1 mRNA] (PMID 30825431)
- the compound inhibits the reaction [lipopolysaccharide, E coli O55-B5 results in increased expression of IFNB1 mRNA] (PMID 19910459)
- the compound inhibits the reaction [lipopolysaccharide, E coli O55-B5 results in increased secretion of IFNB1 protein] (PMID 19910459)
- [lipopolysaccharide, E coli O55-B5 co-treated with the compound] results in decreased expression of IFNB1 mRNA (PMID 30742662)
- the compound inhibits the reaction [[myelin oligodendrocyte glycoprotein (35-55) results in increased susceptibility to myelin oligodendrocyte glycoprotein (35-55)] which results in increased expression of and results in increased secretion of IFNG protein] (PMID 30123217)
- the compound inhibits the reaction [MOG protein modified form results in increased expression of IFNGR1 mRNA] (PMID 27256343)
- the compound inhibits the reaction [MOG protein modified form results in increased expression of IGFBP4 mRNA] (PMID 27256343)
- [the compound co-treated with Haloperidol] results in increased expression of IL10 protein (PMID 30217539)
- the compound inhibits the reaction [[myelin oligodendrocyte glycoprotein (35-55) results in increased susceptibility to myelin oligodendrocyte glycoprotein (35-55)] which results in decreased expression of IL10 mRNA] (PMID 30123217)
- the compound promotes the reaction [Lipopolysaccharides results in increased expression of IL10 protein] (PMID 32345916)
- the compound promotes the reaction [[myelin oligodendrocyte glycoprotein (35-55) results in increased susceptibility to myelin oligodendrocyte glycoprotein (35-55)] which results in increased expression of and results in increased secretion of IL10 protein] (PMID 30123217)
- the compound inhibits the reaction [MOG protein modified form results in increased expression of IL12A mRNA] (PMID 27256343)
- the compound analog inhibits the reaction [Bleomycin results in increased expression of IL13RA1 mRNA] (PMID 30825431)
- the compound inhibits the reaction [[myelin oligodendrocyte glycoprotein (35-55) results in increased susceptibility to myelin oligodendrocyte glycoprotein (35-55)] which results in increased expression of and results in increased secretion of IL17A protein] (PMID 30123217)
- [Plant Extracts results in increased abundance of the compound] which results in increased expression of IL1A mRNA (PMID 32400224)
- [Bleomycin co-treated with the compound analog] results in decreased expression of IL1B mRNA (PMID 30033591)
- the compound inhibits the reaction [Ethanol results in increased expression of IL1B mRNA] (PMID 28935932)
- the compound inhibits the reaction [Haloperidol results in increased expression of IL1B protein] (PMID 30217539)
- the compound inhibits the reaction [lipopolysaccharide, E coli O55-B5 results in increased expression of IL1B mRNA] (PMID 19910459)
- the compound inhibits the reaction [lipopolysaccharide, E coli O55-B5 results in increased secretion of IL1B protein] (PMID 19910459)
- the compound inhibits the reaction [MOG protein modified form results in increased expression of IL1B mRNA] (PMID 27256343)
- the compound inhibits the reaction [MOG protein modified form results in increased secretion of IL1B protein] (PMID 27256343)
- [Plant Extracts results in increased abundance of the compound] which results in increased expression of IL2 mRNA (PMID 32400224)
- the compound inhibits the reaction [MOG protein modified form results in increased expression of IL3 mRNA] (PMID 27256343)
- the compound inhibits the reaction [MOG protein modified form results in increased secretion of IL3 protein] (PMID 27256343)
- the compound analog inhibits the reaction [Bleomycin results in increased expression of IL4 mRNA] (PMID 30033591)
- Bilirubin inhibits the reaction [the compound results in increased expression of IL6 mRNA] (PMID 32033040)
- the compound analog inhibits the reaction [Bleomycin results in increased expression of IL6 mRNA] (PMID 30033591)
- the compound inhibits the reaction [Haloperidol results in increased expression of IL6 mRNA] (PMID 30217539)
- the compound inhibits the reaction [lipopolysaccharide, E coli O55-B5 results in increased secretion of IL6 protein] (PMID 19910459)
- the compound inhibits the reaction [Lipopolysaccharides results in increased expression of IL6 protein] (PMID 32345916)
- [lipopolysaccharide, E coli O55-B5 co-treated with the compound] results in decreased expression of IL6 mRNA (PMID 30742662)
- [Rotenone co-treated with Bilirubin] inhibits the reaction [the compound results in increased expression of IL6 mRNA] (PMID 32033040)
- Rotenone inhibits the reaction [the compound results in increased expression of IL6 mRNA] (PMID 32033040)
- the compound analog inhibits the reaction [Bleomycin results in decreased expression of INSIG1 mRNA] (PMID 30825431)
- the compound inhibits the reaction [lipopolysaccharide, E coli O55-B5 results in increased degradation of IRAK1 protein] (PMID 19910459)
- [lipopolysaccharide, E coli O55-B5 co-treated with the compound] results in decreased expression of IRAK3 mRNA (PMID 30742662)
- the compound promotes the reaction [MOG protein modified form results in increased expression of IRF4 mRNA] (PMID 27256343)
- the compound analog inhibits the reaction [Bleomycin results in increased expression of ITGB2 mRNA] (PMID 30825431)
- the compound inhibits the reaction [MOG protein modified form results in increased expression of JAML mRNA] (PMID 27256343)
- the compound inhibits the reaction [perfluorooctane sulfonic acid results in increased expression of JUN mRNA] (PMID 36988283)
- the compound inhibits the reaction [perfluorooctane sulfonic acid results in increased expression of JUN protein] (PMID 36988283)
- the compound analog inhibits the reaction [Bleomycin results in increased expression of LCP1 mRNA] (PMID 30825431)
- the compound analog inhibits the reaction [Dietary Fats results in increased expression of LEP protein] (PMID 30382123)
- the compound analog inhibits the reaction [Bleomycin results in increased expression of LGALS9 mRNA] (PMID 30825431)
- the compound analog inhibits the reaction [Bleomycin results in decreased expression of LHFPL6 mRNA] (PMID 30825431)
- [lipopolysaccharide, E coli O55-B5 co-treated with the compound] results in increased expression of LPIN1 mRNA (PMID 30742662)
- the compound analog inhibits the reaction [Bleomycin results in increased expression of LPXN mRNA] (PMID 30825431)
- [lipopolysaccharide, E coli O55-B5 co-treated with the compound] results in decreased expression of MAFB mRNA (PMID 30742662)
- the compound analog inhibits the reaction [TGFB1 protein results in increased phosphorylation of MAPK1 protein] (PMID 30033591)
- the compound analog inhibits the reaction [TGFB1 protein results in increased phosphorylation of MAPK3 protein] (PMID 30033591)
- the compound inhibits the reaction [perfluorooctane sulfonic acid results in increased expression of MAPK8 mRNA] (PMID 36988283)

Compound: Cannabidiol (MeSH D002185)
